PLK2 and PLK4 events
Signed pathway graph from NCI-PID. Organism: Homo sapiens.
Genes (2): PLK2, PLK4

PLK2 promotes (+) regulation of centriole replication (process)
PLK4 promotes (+) regulation of centriole replication (process)